Reactions of EC class 1.1.5 outside named pathways (BKMS-react)

- cyclic alcohol dehydrogenase (quinone) (EC 1.1.5.7): a cyclic alcohol + a quinone = a cyclic ketone + a quinol
   note: natural substrates
   ids: MetaCyc RXN-11239; BRENDA BR49559
- glycerol-3-phosphate dehydrogenase (EC 1.1.5.3): sn-glycerol 3-phosphate + coenzyme Q6 = glycerone phosphate + reduced coenzyme Q6
   note: natural substrates
   ids: MetaCyc RXN0-5258-Yeast; BRENDA BS189024
- D-2-hydroxyacid dehydrogenase (quinone) (EC 1.1.5.10): (R)-2-hydroxyacid + a quinone = 2-oxoacid + a quinol
   note: natural substrates
   ids: BRENDA BR50933
- 1-butanol dehydrogenase (quinone) (EC 1.1.5.11): butan-1-ol + a quinone = butanal + a quinol
   note: natural substrates
   ids: BRENDA BR51646
- D-lactate dehydrogenase (quinone) (EC 1.1.5.12): (R)-lactate + a quinone = pyruvate + a quinol
   note: natural substrates
   ids: BRENDA BR51921
- (S)-2-hydroxyglutarate dehydrogenase (EC 1.1.5.13): (S)-2-hydroxyglutarate + a quinone = 2-oxoglutarate + a quinol
   note: natural substrates
   ids: BRENDA BR52909
- fructose 5-dehydrogenase (EC 1.1.5.14): D-fructose + ubiquinone = 5-dehydro-D-fructose + ubiquinol
   note: natural substrates
   ids: KEGG R00873; BRENDA BR53272,BS438302
- malate dehydrogenase (quinone) (EC 1.1.5.4): (S)-malate + O2 = oxaloacetate + H2O2
   note: natural substrates
   ids: KEGG R00360; BRENDA BS188783
- glycerol-3-phosphate dehydrogenase (EC 1.1.5.3): sn-glycerol 3-phosphate + acceptor = glycerone phosphate + reduced acceptor
   note: natural substrates
   ids: SABIO-RK 393; BRENDA BR29378
- fructose 5-dehydrogenase (EC 1.1.5.14): keto-D-fructose + ubiquinone = ubiquinol + 5-dehydro-D-fructose
   note: natural substrates
   ids: MetaCyc FRUCTOSE-5-DEHYDROGENASE-RXN
- glucose 1-dehydrogenase (FAD, quinone) (EC 1.1.5.9): electron-transfer quinone + H+ + D-glucopyranose = electron-transfer quinol + D-glucono-1,5-lactone + H+
   note: natural substrates
   ids: MetaCyc GLUCOSE-DEHYDROGENASE-ACCEPTOR-RXN
- glycerol-3-phosphate dehydrogenase (EC 1.1.5.3): sn-glycerol 3-phosphate + ubiquinone-8 = ubiquinol-8 + glycerone phosphate
   note: natural substrates
   ids: MetaCyc GLYC3PDEHYDROG-RXN
- D-2-hydroxyacid dehydrogenase (quinone) (EC 1.1.5.10): (2R)-2-hydroxyfatty acid + electron-transfer quinone = 2-oxo acid + electron-transfer quinol
   note: natural substrates
   ids: MetaCyc RXN-14931
-  (EC 1.1.5.h): (-)-dehydrodiconiferyl acid + electron-transfer quinone + H2O = (-)-dehydrodiconiferyl acid carboxylate + electron-transfer quinol + H+
   note: natural substrates
   ids: MetaCyc RXN-18023
-  (EC 1.1.5.i): (+)-dehydrodiconiferyl acid + electron-transfer quinone + H2O = (+)-dehydrodiconiferyl acid carboxylate + electron-transfer quinol + H+
   note: natural substrates
   ids: MetaCyc RXN-18025
- glycerol-3-phosphate dehydrogenase (EC 1.1.5.3): menaquinone-9 + sn-glycerol 3-phosphate = menaquinol-9 + glycerone phosphate
   note: natural substrates
   ids: MetaCyc RXN-21405
- malate dehydrogenase (quinone) (EC 1.1.5.4): menaquinone-9 + (S)-malate = menaquinol-9 + oxaloacetate
   note: natural substrates
   ids: MetaCyc RXN-21557
-  (EC 1.1.5): menaquinone-9 + (S)-lactate = menaquinol-9 + pyruvate
   note: natural substrates
   ids: MetaCyc RXN-21579
-  (EC 1.1.5): aldose + oxidized electron carrier + H2O = aldonate + reduced two electron carrier + H+
   note: natural substrates, generic
   ids: MetaCyc RXN0-6371
- fructose 5-dehydrogenase (EC 1.1.5.14): D-fructose + oxidized electron acceptor = 5-dehydro-D-fructose + reduced electron acceptor
   note: natural substrates, generic
   ids: BRENDA BS458601
- quinoprotein inositol dehydrogenase (EC 1.1.5.B1): myo-inositol + pyrroloquinoline quinone = 2,4,6/3,5-pentahydroxycyclohexanone + pyrroloquinoline quinol
   note: natural substrates
   ids: BRENDA BR48952
- glucose 1-dehydrogenase (FAD, quinone) (EC 1.1.5.9): D-xylose + oxidized 2,6-dichlorophenolindophenol = D-xylono-1,5-lactone + reduced 2,6-dichlorophenolindophenol
   note: natural substrates, generic
   ids: BRENDA BS409181
- quinone dependent L-lactate dehydrogenase (EC 1.1.5.B3): L-lactate + quinone = pyruvate + quinol
   note: natural substrates
   ids: BRENDA BR48957
- quinone dependent L-lactate dehydrogenase (EC 1.1.5.B3): L-lactate + oxidized 2,6-dichlorophenolindophenol = pyruvate + reduced 2,6-dichlorophenolindophenol
   note: natural substrates, generic
   ids: BRENDA BS394890
- (S)-2-hydroxyglutarate dehydrogenase (EC 1.1.5.13): (S)-2-hydroxyglutarate + ubiquinone = 2-oxoglutarate + ubiquinol
   note: natural substrates
   ids: BRENDA BS421753
- glycerol-3-phosphate dehydrogenase (EC 1.1.5.3): sn-glycerol 3-phosphate + coenzyme Q10 = glycerone phosphate + reduced coenzyme Q10
   note: natural substrates, generic
   ids: BRENDA BS189025
- glycerol-3-phosphate dehydrogenase (EC 1.1.5.3): sn-glycerol 3-phosphate + oxidized coenzyme Q = glycerone phosphate + reduced coenzyme Q
   note: natural substrates, generic
   ids: BRENDA BS422074
- glucose 1-dehydrogenase (PQQ, quinone) (EC 1.1.5.2): D-glucose + pyrroloquinoline quinone = D-glucono-1,5-lactone + pyrroloquinoline quinol
   note: natural substrates
   ids: BRENDA BS355867
- glucose 1-dehydrogenase (FAD, quinone) (EC 1.1.5.9): D-glucose + a quinone = D-glucono-1,5-lactone + a reduced quinol
   note: natural substrates, generic
   ids: BRENDA BS424749
- fructose 5-dehydrogenase (EC 1.1.5.14): D-fructose + acceptor = 5-dehydro-D-fructose + reduced acceptor
   note: natural substrates, generic
   ids: BRENDA BR33705
- glucose 1-dehydrogenase (PQQ, quinone) (EC 1.1.5.2): cellobiose + 2,6-dichlorophenol indophenol = cellobiono-1,5-lactone + reduced 2,6-dichlorophenol indophenol
   note: natural substrates, generic
   ids: BRENDA BS372632